Organism: Homo sapiens
Source: HumanCyc 17.1

Reactions in order:
1. H2O + a sphingomyelin => a ceramide + H+ + phosphocholine (EC 3.1.4.12)
   enzyme: Ectonucleotide pyrophosphatase/phosphodiesterase family member 7, encoded by ENPP7
   enzyme: Sphingomyelin phosphodiesterase 2, encoded by SMPD2; located in plasma membrane
   enzyme: Sphingomyelin phosphodiesterase, encoded by SMPD4; evidence: experimental, PMID 16517606
   enzyme: Sphingomyelin phosphodiesterase 3, encoded by SMPD3
   enzyme: Sphingomyelin phosphodiesterase, encoded by SMPD1; located in lysosome
   enzyme: neutral sphingomyelinase, gene not recorded; located in plasma membrane
   follows step 2
2. a ceramide + a phosphatidylcholine <=> a 1,2-diacylglycerol + a sphingomyelin (EC 2.7.8.27)
   enzyme: Sphingomyelin synthase-related protein 1, encoded by SAMD8
   enzyme: Phosphatidylcholine:ceramide cholinephosphotransferase 2, encoded by SGMS2
   enzyme: sphingomyelin synthase, encoded by SGMS1; evidence: experimental, PMID 17449912. Note: There are two isoforms of sphingomyelin synthase in the mammalian genome that are coexpressed in a variety of cells [PMID 17449912]. Their function is associated with the golgi and plasma membrane.
3. H2O + a sphingomyelin => sphingosylphosphorylcholine + a fatty acid (EC 3.5.1.109)
   enzyme: sphingomyelin deacylase, gene not recorded; evidence: experimental, PMID 19443184. Note: Sphingomyelin deacylase is an enzyme that hydrolyzes sphingomyelin or a β-D-glucosyl-N-acylsphingosine at the acyl site to yield their lysoforms sphingosyl-phosphocholine or 1-O-β-D-glucosylsphingosine, respectively. When the enzyme is overexpresses, its activity is leading to the ceramide deficiency that is typical in the disease atopic dermatitis (AD) [PMID 10951276]. Studies have shown that the enzyme's activity is enhanced more than 5-fold in involved stratum corneum, more than 3-fold in uninvolved stratum corneum and approximately 3-fold in the involved epidermis from patients with AD compared with healthy controls [PMID 10970788, 12649340]. There has been some characterization of the enzyme, such as molecular weight, pI, and optimal pH, but the enzyme has not been purified to homogeneity, and no sequence information is available.

Genes (8): ENPP7, SMPD2, SMPD4, SMPD3, SMPD1, SAMD8, SGMS2, SGMS1

The pathway described above is: sphingomyelin metabolism/ceramide salvage

Identifier: PWY3DJ-11281
Pathway class: Fatty Acid and Lipid Biosynthesis
Evidence: computational, experimental
References: PMID 8086039, 2187537

Summary:
Sphingomyelin is found in all tissues and lipoproteins; for example, it accounts for ~5% of the lipid phosphate in liver and 25% in pancreas [PMID 2187537]. Sphingomyelin has a function in signal transduction [PMID 8086039]. The plasma membrane of cells is highly enriched in sphingomyelin and is considered largely to be found in the exoplasmic leaflet of the cell membrane. However, there is some evidence that there may also be a sphingomyelin pool in the inner leaflet of the membrane [PMID 2187537]. Moreover, neutral sphingomyelinase-2 - an enzyme that breaks down sphingomyelin into ceramide has been found to localise exclusively to the inner leaflet further suggesting that there may be sphingomyelin present there. Sphingomyelin can accumulate in a rare hereditary disease called Niemann-Pick Disease. It is caused by a deficiency in the enzyme sphingomyelinase, which causes the accumulation of sphingomyelin in spleen, liver, lungs, bone marrow, and the brain, causing irreversible neurological damage.
